Ligand: MT-RNR2
Organism: Homo sapiens
Protein name: Humanin

Receptors in cell-cell communication lists:
- FPR2 (N-formyl peptide receptor 2): listed by CellChatDB v2, CellPhoneDB v5, Guide to Pharmacology (via LIANA), OmniPath ligrecextra; ANNEXIN signalling; secreted signaling; Signaling by Humanin; ligand-receptor; stimulation; PMID 15465011, 35365641
- FPR3 (N-formyl peptide receptor 3): listed by CellChatDB v2, CellPhoneDB v5, Guide to Pharmacology (via LIANA), OmniPath ligrecextra; ANNEXIN signalling; secreted signaling; Signaling by Humanin; ligand-receptor; stimulation; PMID 15465011
- ADRA2A (Alpha-2A adrenergic receptor): listed by LRdb, OmniPath ligrecextra
- GRM7 (Metabotropic glutamate receptor 7): listed by LRdb, OmniPath ligrecextra
- MTNR1A (Melatonin receptor type 1A): listed by LRdb, OmniPath ligrecextra
- CNTFR+IL27RA+IL6ST: listed by Cellinker (via LIANA)